Left side:
- (3R)-3-hydroxypentanoyl-CoA [(R)-3-hydroxypentanoyl-CoA(4−)]: CHEBI:138587; formula C26H40N7O18P3S, charge -4; SMILES CC[C@@H](O)CC(=O)SCCNC(=O)CCNC(=O)[C@H](O)C(C)(C)COP(=O)([O-])OP(=O)([O-])OC[C@H]1O[C@@H](n2cnc3c(N)ncnc32)[C@H](O)[C@@H]1OP(=O)([O-])[O-]
- H2O [water]: CHEBI:15377; formula H2O, charge 0; SMILES O
Right side:
- (3R)-3-hydroxypentanoate [(R)-3-hydroxypentanoate]: CHEBI:138588; formula C5H9O3, charge -1; SMILES CC[C@@H](O)CC(=O)[O-]
- CoA [coenzyme A(4−)]: CHEBI:57287; formula C21H32N7O16P3S, charge -4; SMILES CC(C)(COP(=O)([O-])OP(=O)([O-])OC[C@H]1O[C@@H](n2cnc3c(N)ncnc32)[C@H](O)[C@@H]1OP(=O)([O-])[O-])[C@@H](O)C(=O)NCCC(=O)NCCS
- H(+) [hydron]: CHEBI:15378; formula H, charge 1; SMILES [H+]
Reaction SMILES (left to right): CC[C@@H](O)CC(=O)SCCNC(=O)CCNC(=O)[C@H](O)C(C)(C)COP(=O)([O-])OP(=O)([O-])OC[C@H]1O[C@@H](N2C=NC3=C2N=CN=C3N)[C@H](O)[C@@H]1OP(=O)([O-])[O-].[H]O[H]>>CC[C@@H](O)CC(=O)[O-].CC(C)(COP(=O)([O-])OP(=O)([O-])OC[C@H]1O[C@@H](N2C=NC3=C2N=CN=C3N)[C@H](O)[C@@H]1OP(=O)([O-])[O-])[C@@H](O)C(=O)NCCC(=O)NCCS.[H+]
Status: approved, chemically balanced.

Enzymes curated in Swiss-Prot (2 proteins, 2 organisms):
- Escherichia coli (strain K12): tesB, Acyl-CoA thioesterase 2 (P0AGG2; physiological direction left-to-right; experimental; PMID:24271180)
- Escherichia coli O157:H7: tesB, Acyl-CoA thioesterase 2 (P0AGG3; physiological direction left-to-right; by similarity)

Literature: PMID:24271180, PMID:23361005, PMID:21110891

These participants make up RHEA:55084: (3R)-3-hydroxypentanoyl-CoA + H2O = (3R)-3-hydroxypentanoate + CoA + H(+)
Gene Ontology function: GO:0141126 short-chain fatty acyl-CoA hydrolase activity
Specific form of: a short-chain fatty acyl-CoA + H2O = a short-chain fatty acid + CoA + H(+) (RHEA:68180)
